Pathway figure: Proposed pathway for HDL-mediated protection against OGD-induced cardiomyocyte necrosis
Paper: High-density lipoprotein protects cardiomyocytes against necrosis induced by oxygen and glucose deprivation through SR-B1, PI3K, and AKT1 and 2. Kristina K. Durham, et al. Biochem J. 2018 Apr 13;475(7):1253-1265. PMC5887020, Figure 7

Caption: HDL binding to SR-B1 leads to activation of AKT1 and AKT2 signaling and induction of pathways protecting cardiomyocytes from necrosis induced by OGD. Activation of signaling pathways may be indirect, as indicated by broken arrows. Pharmacological or genetic inhibition of this pathway (shown by the boxed text) prevents protection by HDL.
